Lipoprotein biosynthesis (diacylglyceryl transfer) in Yersinia pseudotuberculosis serotype IB (strain PB1/+)

Class: Protein modification

Member: Phosphatidylglycerol--prolipoprotein diacylglyceryl transferase, gene lgt (YPTS_3156), UniProt B2JZ67, EC 2.5.1.145
  L-cysteinyl-[prolipoprotein] + a 1,2-diacyl-sn-glycero-3-phospho-(1'-sn-glycerol) = an S-1,2-diacyl-sn-glyceryl-L-cysteinyl-[prolipoprotein] + sn-glycerol 1-phosphate + H(+) [RHEA:56712]
  Location: Cell inner membrane; Multi-pass membrane protein
  Function: Catalyzes the transfer of the diacylglyceryl group from phosphatidylglycerol to the sulfhydryl group of the N-terminal cysteine of a prolipoprotein, the first step in the formation of mature lipoproteins.
  Evidence for the pathway: by sequence model
